# Medullary cystic kidney disease
KEGG disease H02012
Category: Congenital malformation

Medullary cystic kidney disease (MCKD) is an autosomal dominant tubulointerstitial nephropathy that causes renal salt wasting and end-stage kidney disease (ESKD). Two types of MCKD are recognized (MCKD1 and MCKD2) according to the responsible genes and the onset of ESKD. MUC1 gene for MCKD1 and UMOD gene for MCKD2 have been identified as causative genes. The timing of the onset of ESKD is during the fifth to sixth decades of life in MCKD1 and about the third decade in MCKD2. Recently, new terminology using the term autosomal dominant tubulointerstitial kidney disease (ADTKD) has been proposed, and MCKD is encompassed by it.

Genes:
(MCKD1) MUC1 (mucin 1, cell surface associated)
(MCKD2) UMOD (uromodulin)

Parent group:
Autosomal dominant tubulointerstitial kidney disease

Classification:
Human diseases in ICD-11 classification > 16 Diseases of the genitourinary system > Diseases of the urinary system > Cystic or dysplastic kidney disease > GB82  Autosomal dominant tubulointerstitial disease

Cross-references:
ICD-11: GB82
OMIM: 174000 162000

References:
Suzuki T et al. A case of sporadic medullary cystic kidney disease type 1 (MCKD1) with kidney enlargement complicated by IgA nephropathy. Pathol Int 65:379-82 (2015) doi:10.1111/pin.12292
Wolf MT et al. Telomeric refinement of the MCKD1 locus on chromosome 1q21. Kidney Int 66:580-5 (2004) doi:10.1111/j.1523-1755.2004.00799.x
Kirby A et al. Mutations causing medullary cystic kidney disease type 1 lie in a large VNTR in MUC1 missed by massively parallel sequencing. Nat Genet 45:299-303 (2013) PMID:23396133 [MCKD1]
Hart TC et al. Mutations of the UMOD gene are responsible for medullary cystic kidney disease 2 and familial juvenile hyperuricaemic nephropathy. J Med Genet 39:882-92 (2002) PMID:12471200 [MCKD2]
